Pathway figure: Jasmonic acid (JA) signaling pathway
Paper: Jasmonic Acid at the Crossroads of Plant Immunity and Pseudomonas syringae Virulence. Aarti Gupta, et al. Int J Mol Sci. 2020 Oct;21(20):7482. PMC7589129, Figure 2
Text mining of the figure suggests these Homo sapiens genes: TPR, ZNF346, ELL, COL1A1, COL1A2, COIL, ETF1, MED25

Caption: Overview of the jasmonic acid (JA) signaling pathway. (a) In the non-inductive phase of JA signaling or in the absence of jasmonates (JAs), JAZ proteins form a complex with the co-repressor TPL and TPR proteins []. The association between JAZs and TPL–TPR co-repressors is mediated by the NINJA adaptor protein []. The JAZNINJA–TPL–TPR repressor complex then binds to the transcription factors (TFs, such as MYCs, EIN3, and EIL1) and prevents the induction of JA signaling (i). JAZ proteins also recruit the transcriptional co-repressor HDA6 protein, which deacetylates histones (especially H4) and inhibits EIN3 and EIL1 to bind to the target gene promoters, leading to the subsequent repression of JA-responsive gene transcription [,] (ii). (b) When a sufficient level of JA-Ile is present in the cells (induction phase), JA-Ile enters into the nucleus through JAT1 membrane transporter [] and binds to COI1 and JAZNINJA–TPL–TPR repressor complex, leading to the COI1-mediated polyubiquitination of JAZ. The polyubiquitination tags JAZ proteins for 26S proteasome-mediated breakdown, thereby releasing the TFs and JA-signaling repressors from the complex. Inositol pentakisphosphate (InsP5), a co-receptor for JA-Ile, stabilizes the association of COI1–JAZ complex []. Depending upon the nature of infecting pathogens, the JA signaling operates through either (i) MYC or (ii) ERF TFs. The regulation of JA signaling in the MYC2 branch involves the association of HAC1 with MYC2 and MED25 proteins and binding of various MYC TFs []. This activator complex then induces the transcription of the downstream JA-responsive gene (e.g., VSP2) (i). The regulation of JA signaling through the ERF branch is mediated by ethylene (ET), EIN3, and EIL1. EIN3 and EIL1 TFs induce the transcription of ERF1 and ORA59. ERF1 and ORA59 TFs, in turn, recruit MED25 to the GCC-box motif in the target gene promoters, leading to the activation of JA-responsive genes (e.g., PDF1.2) [] (ii). Double-headed bars show mutual repression, while dotted arrows indicate the release of TFs from the repressor complex. L-arrows and L-bars indicate induction and repression of gene transcription, respectively. Crosses indicate the inability of proteins to bind to DNA sequences. COI1, CORONATINE INSENSITIVE 1 receptor; EIL1, ETHYLENE-INSENSITIVE 3-LIKE 1; EIN3, ETHYLENE-INSENSITIVE 3; ERF, ETHYLENE RESPONSE FACTOR; GTFs, general transcription factors; HAC1, HISTONE ACETYLTRANSFERASE OF THE CBP FAMILY 1; HDA, HISTONE DEACETYLASE; InsP5, inositol pentakisphosphate; JA-Ile, isoleucine conjugated jasmonate; JAT1, JASMONATE TRANSPORTER 1; JAZ, JASMONATE ZINC-FINGER EXPRESSED IN INFLORESCENCE MERISTEM (ZIM)-DOMAIN PROTEIN; MED25, a subunit of the MEDIATOR transcriptional co-activator complex; MYC, MYELOCYTOMATOSIS; NINJA, NOVEL INTERACTOR OF JAZ; ORA59, OCTADECANOID-RESPONSIVE ARABIDOPSIS AP2 (APETALA2)/ERF59; PDF1.2, PLANT DEFENSIN 1.2; RNA Pol II, RNA POLYMERASE II; TPL, TOPLESS; TPR, TPL-RELATED proteins; VSP2, VEGETATIVE STORAGE PROTEIN 2.
